Sestd1, SEC14 and spectrin domains 1 (Rattus norvegicus)
========================================================

Lipid-related gene in the LIPID MAPS Proteome Database (LMP013134). Gene ID 295678. UniProt B5DFL9.

Synonyms: RGD1562244;
Alternate names: SEC14 domain and spectrin repeat-containing protein 1;
Map Location: 3q23
GO function: phosphatidic acid binding (IEA); phosphatidylinositol-3,4-bisphosphate binding (IEA); phosphatidylinositol-3,5-bisphosphate binding (IEA); phosphatidylinositol-3-phosphate binding (IEA); phosphatidylinositol-4,5-bisphosphate binding (IEA); phosphatidylinositol-4-phosphate binding (IEA); phosphatidylinositol-5-phosphate binding (IEA)
GO component: calcium channel complex (IEA)
Domains: CRAL-TRIO domain; Spectrin/alpha-actinin